# Mitogen-activated protein kinase 11 (gene MAPK11, UniProt Q15759, HMDBP01336, locus 22q13.33); also called MAP kinase 11, MAP kinase p38 beta, MAPK 11, Mitogen-activated protein kinase p38 beta, Stress-activated protein kinase 2, p38-2, p38b

Organism: Homo sapiens
EC: 2.7.11.24
General function: Involved in MAP kinase activity
Specific function: Kinase involved in a signal transduction pathway that is activated by changes in the osmolarity of the extracellular environment, by cytokines, or by environmental stress. Phosphorylates preferentially transcription factor ATF2
Domains: Pkinase (PF00069)

## Pathways
Intracellular Signalling Through Adenosine Receptor A2a and Adenosine (SMP00320); Intracellular Signalling Through Adenosine Receptor A2b and Adenosine (SMP00321)

## Associated metabolites
Magnesium; Adenosine triphosphate; ADP

## Gene Ontology
Function: protein kinase activity; protein serine/threonine kinase activity; receptor signaling protein serine/threonine kinase activity; map kinase activity; adenyl nucleotide binding; purine nucleoside binding; nucleoside binding; kinase activity; transferase activity, transferring phosphorus-containing groups; adenyl ribonucleotide binding; atp binding; transferase activity; catalytic activity; binding
Process: protein amino acid phosphorylation; metabolic process; cellular metabolic process; phosphorylation; phosphorus metabolic process; phosphate metabolic process

## References
PMID 15489334, PMID 19369195, PMID 10591208, PMID 18083107, PMID 15461802, PMID 17344846, PMID 9218798, PMID 9207191, PMID 8663524, PMID 9430721, PMID 9235954